Enzyme: ksg1
Species: Schizosaccharomyces pombe
Database: iPTMnet
Note: the organism is that of the substrates

Substrates (phosphorylation sites) (2):
- gad8 (serine/threonine protein kinase (AGC family) Gad8): T387 (UniProt); PMID 12805221
- psk1 (serine/threonine protein kinase S6K family Psk1): S248 (UniProt); PMID 22976295
